Organism: Shewanella amazonensis (strain ATCC BAA-1098 / SB2B)

Member: Glycerol-3-phosphate dehydrogenase [NAD(P)+], gene gpsA (Sama_0063), UniProt A1S1L9, EC 1.1.1.94
  dihydroxyacetone phosphate + NADH + H(+) => sn-glycerol 3-phosphate + NAD(+) [RHEA:11092]
  dihydroxyacetone phosphate + NADPH + H(+) => sn-glycerol 3-phosphate + NADP(+) [RHEA:11096]
  Location: Cytoplasm
  Function: Catalyzes the reduction of the glycolytic intermediate dihydroxyacetone phosphate (DHAP) to sn-glycerol 3-phosphate (G3P), the key precursor for phospholipid synthesis.
  Evidence for the pathway: by sequence model

Pathway: glycerophospholipid metabolism (membrane lipid metabolism) in Shewanella amazonensis (strain ATCC BAA-1098 / SB2B).
